Drug: Daiobotampito
KEGG drug D07002

Properties
  Component: Peach kernel, Moutan bark, Rhubarb, Benincasa seed, (Sodium sulfate | Sodium sulfate, dried)

Efficacy
  Anti-inflammatory (dermal), Emmenagogue, Hemorrhoid, Laxative

Classification
  Therapeutic category of drugs in Japan > 5  Crude drugs and Chinese medicine formulations > 52  Traditional Chinese medicines > 520  Traditional Chinese medicines > 5200  Traditional Chinese medicines
  Classification of Japanese OTC drugs > Kampo preparations > 78 Kampo formulas (210 formulas)
  Risk category of Japanese OTC drugs > Second-class OTC drugs > TCM formulas > Daiobotampito
  Traditional Chinese Medicine in Japan > Formulas > Purgative formulas > Purgative formulas
  Traditional Chinese Medicine in Japan > Formulas > Formulas for blood > Formulas for removing blood stasis
  Traditional Chinese Medicine in Japan > Formulas > Formulas for pus discharge > Formulas for pus discharge
  Traditional Chinese Medicine in Japan > Formulas > Other formulas > Formulas for hemorrhoid treatment

Comment
  Therapeutic category: 5200
  Product: D07002<JP>

Cross-references
  PubChem: 51091344
